Reaction: diphosphate (MNXM11) + L-seryl-[L-seryl-carrier protein ClbE] (MNXM1562947) + AMP (MNXM728294) = a holo-[L-seryl-carrier protein ClbE] (MNXM1562796) + ATP (MNXM3) + L-serine (MNXM737787)
Mass and charge balanced.

The same reaction in each source database:
- MetaCyc: a holo-[L-seryl-carrier protein ClbE] + L-serine + ATP => L-seryl-[L-seryl-carrier protein ClbE] + AMP + diphosphate

Names: L-serine--[L-seryl-carrier protein] ligase
EC numbers: 6.2.1.72 (L-serine--[L-seryl-carrier protein] ligase)
Source identifiers: MetaCyc RXN-23365
MetaNetX MNXR200001
